EFS
Organism: Homo sapiens
Identifier: O43281
Protein name: Embryonal Fyn-associated substrate

Regulation collected from pathway and interaction resources:
PTK2 (Focal adhesion kinase 1) acts on EFS [HPRD, PhosphoPoint, SPIKE; PMID 9750131, 16189514]
SRC (Proto-oncogene tyrosine-protein kinase Src) acts on EFS [DOMINO, Lit-BM-17, SPIKE, phosphoELM; PMID 17474147, 8647432]
PTK2B (Protein-tyrosine kinase 2-beta) acts on EFS [HPRD, PhosphoPoint; PMID 9750131]
Phosphorylation at Tyr253 by SRC [KEA; PMID 8647432]
Binding partners, no direction known: ABI2 [HuRI, IntAct; PMID 25416956, 29892012, 31515488]; ABL1 [DOMINO, SPIKE; PMID 17474147]; BCAR1 [HPRD, SPIKE; PMID 16169070]; BLK [HuRI, InnateDB, IntAct; PMID 25416956, 29892012, 31515488]; CRK [DOMINO, HINT, Lit-BM-17, SPIKE; PMID 17474147, 8647432]; FYN [HINT, HuRI, IntAct; PMID 12471123, 25416956, 31515488]; GRB2 [DOMINO, SPIKE; PMID 17474147]; NCK1 [DOMINO, HINT, SPIKE; PMID 17474147, 26871637]; PIK3R1 [DOMINO, SPIKE; PMID 17474147]; PLCG1 [DOMINO, InnateDB, SPIKE; PMID 17474147]; SH2D3C [HPRD, SPIKE; PMID 16189514]; SORBS3 [HPRD, SPIKE; PMID 16189514, 17145710]; TRAPPC6A [HPRD, HuRI, SPIKE; PMID 16189514]

Intercellular roles and location: intracellular